Organism: Escherichia coli K-12 MG1655
Source: RegulonDB 14.5
Location: 624885-629713, forward strand
Promoter sequences: the transcription start is the capital letter

Genes in order:
1. entC (b0593): isochorismate synthase EntC
2. entE (b0594): 2,3-dihydroxybenzoate-AMP ligase
3. entB (b0595): enterobactin synthase component B
4. entA (b0596): 2,3-dihydro-2,3-dihydroxybenzoate dehydrogenase
5. entH (b0597): proofreading thioesterase in enterobactin biosynthesis

Transcription units:
- entH, from promoter entHp, start -8 from entH, sequence gacctcgccagccatattaccctacaggatattgtggtcgatggcggctcaacgctggggGcataagcatgatctggaaac. Weak evidence.
- entC, entE, entB, entA, entH, from promoter entCp (sigma70), start -54 from entC, sequence ttgcagattgcgttacctcaagagttgacatagtgcgcgtttgcttttaggttagcgaccGaaaatataaatgataatcat; activated by CRP-cyclic-AMP; repressed by [2Fe-2S] cluster. Strong evidence, PMID 1848300, 2521621, 2536681, 31186337, 31586033.

Operon: entCEBA-ybdB
